Fstl4 (MGI:MGI:2443199)
GO-CAM causal activity model. Organism: Mus musculus.

Annotated activities:
- Fstl4 has brain-derived neurotrophic factor binding [direct assay: PMID 24573299]
- Fstl4 acts causally upstream of or within negative regulation of dendritic spine development (occurs in retinal ganglion cell) [mutant phenotype: PMID 24573299]
- Fstl4 acts causally upstream of or within negative regulation of brain-derived neurotrophic factor receptor signaling pathway [mutant phenotype: PMID 24573299]
- Fstl4 acts causally upstream of or within regulation of collateral sprouting (occurs in retinal ganglion cell) [genetic interaction: PMID 24573299]
- Fstl4 acts causally upstream of or within negative regulation of collateral sprouting (occurs in retinal ganglion cell) [mutant phenotype: PMID 24573299]
- Fstl4 acts causally upstream of or within not negative regulation of axon extension (occurs in retinal ganglion cell) [mutant phenotype: PMID 24573299]
- Fstl4 has protein sequestering activity [direct assay: PMID 24573299]
Other statements:
- Fstl4 (located in secretory granule) [direct assay: PMID 24573299]